PKA activation signaling ( GPCR Dopamine D1like receptor signaling pathway )
Source: INOH, through Pathway Commons. Organism: Homo sapiens.
Pathway Commons derived these pairs by rule from the database's reactions. Any PMIDs belong to those reactions, and may not test the pair. Where INOH names a whole class, such as kinases, every member is listed, tested or not.

Relations between its molecules:
3',5'-cyclic AMP affects PRKACA [PMID 17369818, 18784251, 18799465]; PRKACB, PRKAR1A, PRKAR1B [PMID 17369818, 18784251]; PRKACG, PRKAR2A, PRKAR2B.
ATP is consumed under control of ADCY5 [PMID 7814360, 12834807, 14734786, 15521361].
ATP is used to produce 3',5'-cyclic AMP [PMID 6285339, 7814360, 12724328, 12834807, 14734786, 15521361].
ADCY5 controls production of 3',5'-cyclic AMP [PMID 7814360, 12834807, 14734786, 15521361].
Found in complexes with one another: PRKACA, PRKAR1A [PMID 15023366].
Found in complexes with one another: PRKACA, PRKAR1B [PMID 15023366].
Found in complexes with one another: PRKACA, PRKAR2A [PMID 11799244, 15023366].
Found in complexes with one another: PRKACA, PRKAR2B [PMID 15023366].
Found in complexes with one another: PRKACB, PRKAR1A [PMID 15023366].
Found in complexes with one another: PRKACB, PRKAR1B [PMID 15023366].
Found in complexes with one another: PRKACB, PRKAR2A [PMID 15023366].
Found in complexes with one another: PRKACB, PRKAR2B [PMID 15023366].
Found in complexes with one another: PRKACG, PRKAR1A [PMID 15023366].
Found in complexes with one another: PRKACG, PRKAR1B [PMID 15023366].
Found in complexes with one another: PRKACG, PRKAR2A [PMID 15023366].
Found in complexes with one another: PRKACG, PRKAR2B [PMID 15023366].
Found in complexes with one another: ADCY5, GNAS.

Genes (9): ADCY5, GNAS, PRKACA, PRKACB, PRKACG, PRKAR1A, PRKAR1B, PRKAR2A, PRKAR2B
Small molecules (2): 3',5'-cyclic AMP; ATP